# O111-antigen biosynthesis glucosyltransferase
KEGG ortholog K24649
Symbol: wbdM

## Pathways
* O-Antigen repeat unit biosynthesis (map00542)

## Functional classification
* KEGG Orthology (KO) > Brite Hierarchies > Protein families: metabolism > Lipopolysaccharide biosynthesis proteins
* Lipopolysaccharide biosynthesis proteins > O-antigen repeat unit

## Cross-references
* COG: COG0438
* CAZy: GT4

## References
* Wang L et al. Sequencing of Escherichia coli O111 O-antigen gene cluster and identification of O111-specific genes. J Clin Microbiol 36:3182-7 (1998) PMID:9774562
* Stevenson G et al. Determination of glycosyltransferase specificities for the Escherichia coli O111 O antigen by a generic approach. Appl Environ Microbiol 74:1294-8 (2008) doi:10.1128/AEM.02660-07
